cyclic diguanylate-regulated TPS partner A, CdrA (cdrA, PA4625)

Organism: Pseudomonas aeruginosa PAO1
Location: Extracellular
General function: single-species biofilm formation